MNXR96230: Branched-chain-amino-acid transaminase, valine forming, chloroplast

Reaction: 2-oxoglutarate (MNXM1368744) + L-valine (MNXM199) = 3-methyl-2-oxobutanoate (MNXM732866) + L-glutamate (MNXM741173)
Mass and charge balanced.
Compounds:
- 2-oxoglutarate (MNXM1368744; chebi:16810), C5H4O5, charge -2, SMILES O=C([O-])CCC(=O)C(=O)[O-]
- L-valine (MNXM199; chebi:57762), C5H11NO2, charge 0, SMILES CC(C)[C@H]([NH3+])C(=O)[O-]
- 3-methyl-2-oxobutanoate (MNXM732866; chebi:11851), C5H7O3, charge -1, SMILES CC(C)C(=O)C(=O)[O-]
- L-glutamate (MNXM741173; chebi:29985), C5H8NO4, charge -1, SMILES [NH3+][C@@H](CCC(=O)[O-])C(=O)[O-]
EC numbers: 2.6.1.42 (branched-chain-amino-acid transaminase); 2.6.1.6 (leucine transaminase)

The same reaction in each source database:
- BiGG BCTA_val_h (Branched-chain-amino-acid transaminase, valine forming, chloroplast): 3-Methyl-2-oxobutanoate + L-Glutamate = 2-Oxoglutarate + L-Valine
- BiGG VALTA (Valine transaminase): 3-Methyl-2-oxobutanoate + L-Glutamate = 2-Oxoglutarate + L-Valine
- BiGG VALTAim (Valine transaminase mitochondiral): 3-Methyl-2-oxobutanoate + L-Glutamate = 2-Oxoglutarate + L-Valine
- KEGG R01214 (L-valine:2-oxoglutarate aminotransferase): L-Valine + 2-Oxoglutarate <=> 3-Methyl-2-oxobutanoic acid + L-Glutamate
- MetaCyc BRANCHED-CHAINAMINOTRANSFERVAL-RXN: L-valine + 2-oxoglutarate <=> L-glutamate + 3-methyl-2-oxobutanoate
- Rhea 24813: L-valine + 2-oxoglutarate = 3-methyl-2-oxobutanoate + L-glutamate
- SABIO-RK 1446: L-Valine + 2-Oxoglutarate = L-Glutamate + alpha-Ketovaline
- ModelSEED rxn00903 (L-Valine:2-oxoglutarate aminotransferase; R01214; Transaminase B; Valine transaminase; valine aminotransferase; valine transaminase; valinetransaminase): 2-Oxoglutarate + L-Valine = L-Glutamate + 3-Methyl-2-oxobutanoate
- ModelSEED rxn19242 (Valine transaminase; BRANCHED-CHAINAMINOTRANSFERVAL-RXN.m; L-Valine:2-oxoglutarate aminotransferase; Transaminase B; valine aminotransferase; valine transaminase; valinetransaminase): 2-Oxoglutarate + L-Valine = L-Glutamate + 3-Methyl-2-oxobutanoate
- ModelSEED rxn27739 (Valine transaminase; BRANCHED-CHAINAMINOTRANSFERVAL-RXN.d; L-Valine:2-oxoglutarate aminotransferase; Transaminase B; valine aminotransferase; valine transaminase; valinetransaminase): 2-Oxoglutarate + L-Valine = L-Glutamate + 3-Methyl-2-oxobutanoate
- ModelSEED rxn33935 (Branched Chain Amino Acid Aminotransferase; JM_Cre_238): L-Glutamate + 3-Methyl-2-oxobutanoate = 2-Oxoglutarate + Valine
- ModelSEED rxn38055 (Valine transaminase; BRANCHED-CHAINAMINOTRANSFERVAL-RXN.e; L-Valine:2-oxoglutarate aminotransferase; Transaminase B; valine aminotransferase; valine transaminase; valinetransaminase): 2-Oxoglutarate + L-Valine = L-Glutamate + 3-Methyl-2-oxobutanoate
- VMH VALTA: 2-Oxoglutarate + L-valine => L-glutamate + 3-methyl-2-oxobutanoate
- VMH VALTAm: 2-Oxoglutarate + L-valine => L-glutamate + 3-methyl-2-oxobutanoate
